Drug: Dolutegravir, abacavir and lamivudine
KEGG drug D10600
Also called: Triumeq (TN)

[Properties]
Component: (Dolutegravir sodium | Dolutegravir), Abacavir sulfate, Lamivudine

[Efficacy]
Antiviral

[Diseases]
HIV-1 infection

[Targets]
HIV-1 reverse transcriptase
HIV-1 integrase

[Pathways of the targets]
Viral genome structure (ko03230)
Viral replication (ko03240)
Viral life cycle - HIV-1 (ko03250)

[Metabolism]
Enzyme: UGT1A1; CYP3A4

[Interactions]
Transporter inhibition: SLC22A2, SLC47A1

[Class]
Antiviral
DG03107  Anti-HIV agent
Metabolizing enzyme substrate
DG01633  CYP3A/CYP3A4 substrate
DG02913  CYP3A4 substrate
DG02924  UGT substrate
DG03183  UGT1A1 substrate
Transporter inhibitor
DG02863  SLC22A2 inhibitor
DG02864  SLC47A1 inhibitor

[Classification]
Anatomical Therapeutic Chemical (ATC) classification > J ANTIINFECTIVES FOR SYSTEMIC USE > J05 ANTIVIRALS FOR SYSTEMIC USE > J05A DIRECT ACTING ANTIVIRALS > J05AR Antivirals for treatment of HIV infections, combinations > J05AR13 Lamivudine, abacavir and dolutegravir
USP drug classification > Antivirals > Anti-HIV Combinations > Abacavir Sulfate/ Dolutegravir/ Lamivudine
Therapeutic category of drugs in Japan > 6  Agents against pathologic organisms and parasites > 62  Chemotherapeutics > 625  Antivirals > 6250  Antivirals
Drug groups > Antiviral > DG03107  Anti-HIV agent
Drug groups > Metabolizing enzyme substrate > DG01633  CYP3A/CYP3A4 substrate > DG02913  CYP3A4 substrate
Drug groups > Metabolizing enzyme substrate > DG02924  UGT substrate > DG03183  UGT1A1 substrate
Drug groups > Transporter inhibitor > DG02863  SLC22A2 inhibitor
Drug groups > Transporter inhibitor > DG02864  SLC47A1 inhibitor
Antimicrobials > Antivirals > Genome replication inhibitor > HIV integrase inhibitor
New drug approvals in Europe [br08329.html] > European public assessment reports (EPAR) authorised medicine
Drug metabolizing enzymes and transporters [br08309.html] > Drug metabolizing enzymes
Drug metabolizing enzymes and transporters [br08309.html] > Drug transporters

[Comment]
Dolutegravir is metabolized by UGT1A1 with some contribution from CYP3A4.
Dolutegravir is an inhibitor of OCT2 and MATE1.
Therapeutic category: 6250
ATC code: J05AR13
Product: D10600<JP/US>

[Cross-references]
PubChem: 254741562
